# Kynurenic acid
Organism: Mus musculus

Receptors in cell-cell communication lists:
Gpr35 (G protein-coupled receptor 35): listed by MEBOCOST; metabolite receptor; PMID 22523636, 23123095, 30141532, 29414686, 16754668